One subsystem of Curated model of A. baumannii ATCC 19606 (BioModels MODEL2406250008), a genome-scale metabolic model of Acinetobacter baumannii ATCC 19606 = CIP 70.34 = JCM 6841: 1 reaction and 24 genes.

reaction | equation | compartment | EC | gene rule | PMID
oxidation of tetradecanoic acid | Tetradecanoic acid + 7 CoA + 6 FAD + 6 NAD+ + ATP => 7 Acetyl-CoA + 6 FADH2 + 6 NADH + AMP + Diphosphate | cytoplasm | 6.2.1.3, 1.3.99.-, 1.3.99.3, 1.3.99.13, 4.2.1.17, 1.1.1.35, 2.3.1.16, 2.3.1.9, 1.3.99.7 | PROKKA_00477 and (PROKKA_03590 or PROKKA_02492 or PROKKA_00821) and PROKKA_02218 and (PROKKA_03336 or PROKKA_00914) and (PROKKA_02348 or PROKKA_01590 or PROKKA_03335) and (PROKKA_00996 or PROKKA_00568 or PROKKA_03338 or PROKKA_03672 or PROKKA_03728 or PROKKA_03089 or PROKKA_01638 or PROKKA_02023 or PROKKA_03742 or PROKKA_03721 or PROKKA_03671 or PROKKA_00204 or PROKKA_00821 or PROKKA_00997) and PROKKA_00822 | -

Subsystem: c14:0)